Organism: Homo sapiens

Complexes listed under this subunit:
[this subunit] x5, FCGR2A [PDB; PDB:3d5o]
[this subunit] x5 [PDB; PDB:4ayu, PDB:4avv, PDB:2a3x, PDB:1lgn, PDB:2w08, PDB:4avs, PDB:1sac, PDB:2a3y]

Subunit: APCS